MTOR signaling pathway
Frontier of Epilepsy Research - mTOR signaling pathway. Chang-Hoon Cho. Exp Mol Med. 2011 May 31;43(5):231-274. PMC3104248, Figure 1

Overview of mTOR signaling pathway. Activation and inhibition of signaling molecules by phosphorylation are shown in red and blue respectively.

Possible Homo sapiens genes, matched automatically to the figure's text: IRS1, PDK1, GSK3B, TSC2, TSC1, RHEB
